Organism: Homo sapiens
Category: Metabolic

## Summary
Metabolites of Procaterol are predicted with biotransformer.

## Proteins
Cytochrome P450 3A4 (CYP3A4, P08684)

## Compounds and other labels in the diagram
Liver; Procaterol

## References
PMID 35536252, PMID 11181494, PMID 3460094, PMID 3267210

Pathway: Procaterol Predicted Metabolism Pathway (SMP0174612, PW176287)